Causal activity model. Organism: Mus musculus.

1. activity of Enpp1 [PMID 25260930]
   part of: biomineral tissue development (occurs in vertebra) [PMID 25260930]; cartilage development (occurs in skeletal joint) [PMID 25260930]; ligamentous ossification (occurs in knee joint) [PMID 25260930]; biomineral tissue development (occurs in ear) [PMID 25260930]; biomineral tissue development (occurs in trachea) [PMID 25260930]; biomineral tissue development (occurs in vibrissa follicle) [PMID 25260930]; calcium ion homeostasis [PMID 25260930]; bone mineralization involved in bone maturation (occurs in bone marrow) [PMID 25260930]; bone mineralization involved in bone maturation (occurs in compact bone) [PMID 25260930]; vasculogenesis (occurs in compact bone) [PMID 25260930]; mRNA transcription by RNA polymerase II (occurs in osteocyte; input Sost) [PMID 25260930]; mRNA transcription by RNA polymerase II (occurs in osteoblast; input Sost) [PMID 25260930]

2. activity of Enpp1 [PMID 28798354]
   part of: gene expression (part of cellular response to sodium phosphate; input Kl) [PMID 28798354]; determination of adult lifespan (part of cellular response to sodium phosphate) [PMID 28798354]; artery development (part of cellular response to sodium phosphate) [PMID 28798354]; bone development (part of cellular response to sodium phosphate) [PMID 28798354]; vitamin D3 metabolic process (part of cellular response to sodium phosphate) [PMID 28798354]; ligamentous ossification (part of cellular response to sodium phosphate) [PMID 28798354]; skin development (part of cellular response to sodium phosphate) [PMID 28798354]; aorta development (part of cellular response to sodium phosphate) [PMID 28798354]; kidney development (part of cellular response to sodium phosphate) [PMID 28798354]; bone resorption (part of cellular response to sodium phosphate) [PMID 28798354]; metabolic process (part of cellular response to sodium phosphate) [PMID 28798354]

3. activity of Enpp1 [PMID 22359666]
   part of: calcium ion homeostasis (occurs in plasma) [PMID 22359666]; calcium ion homeostasis (part of kidney development) [PMID 22359666]; calcium ion homeostasis (part of aorta development; occurs in aorta) [PMID 22359666]; articular cartilage development [PMID 22359666]; biomineral tissue development [PMID 22359666]; bone mineralization involved in bone maturation (occurs in vertebra) [PMID 22359666]; bone trabecula formation (part of bone mineralization involved in bone maturation (occurs in femur); part of bone mineralization involved in bone maturation (occurs in tibia); part of endochondral bone morphogenesis) [PMID 22359666]; phosphate ion homeostasis [PMID 22359666]; hormone metabolic process (occurs in plasma) [PMID 31666661]; mRNA transcription by RNA polymerase II (input Fgf23) [PMID 22359666]

4. activity of Enpp1 [PMID 25368121]
   part of: glucose homeostasis [PMID 25368121]; response to insulin (part of response to dietary excess) [PMID 25368121]; hormone metabolic process [PMID 25368121]; mRNA transcription by RNA polymerase II (occurs in subcutaneous adipocyte; input Cpt1a; input Slc2a4) [PMID 25368121]; adult walking behavior (part of response to dietary excess) [PMID 25368121]; adipose tissue development (part of response to dietary excess) [PMID 25368121]; fat cell differentiation (part of response to dietary excess) [PMID 25368121]; fat cell proliferation (part of response to dietary excess) [PMID 25368121]; mRNA transcription by RNA polymerase II (part of mitochondrion organization (part of response to dietary excess); occurs in fat pad; input Ppargc1a; input Fndc5) [PMID 25368121]; bone mineralization (part of response to dietary excess) [PMID 25368121]

5. activity of Enpp1 [PMID 24770645]
   part of: calcium ion homeostasis (part of cartilage development (occurs in intervertebral disc); occurs in skeletal joint) [PMID 24770645]; determination of adult lifespan [PMID 24770645]; multicellular organism growth [PMID 24770645]; fat cell differentiation (part of fat pad development) [PMID 24770645]; post-embryonic forelimb morphogenesis (part of adult walking behavior) [PMID 24770645]; bone mineralization (occurs in carpal bone) [PMID 24770645]; endochondral ossification [PMID 24770645]; ligamentous ossification [PMID 24770645]

6. activity of Enpp1 [PMID 23169635]
   occurs in: cell surface [PMID 23169635]
   part of: B-1 B cell homeostasis [PMID 23169635]; gene expression [PMID 23169635]; lymphocyte migration (occurs in peritoneum) [PMID 23169635]; immunoglobulin production involved in immunoglobulin-mediated immune response (part of response to Gram-positive bacterium) [PMID 23169635]; response to Gram-positive bacterium [PMID 23169635]; type II interferon production (part of T cell differentiation) [PMID 23169635]; interleukin-10 production [PMID 23169635]

7. activity of Enpp1 [PMID 26624227]
   part of: multicellular organism growth [PMID 26624227]; adult locomotory behavior [PMID 26624227]; determination of adult lifespan [PMID 26624227]; calcium ion homeostasis (part of aorta development; occurs in aorta) [PMID 26624227]; calcium ion homeostasis (part of heart development; occurs in heart) [PMID 26624227]; calcium ion homeostasis (part of kidney development) [PMID 26624227]; phosphate ion homeostasis (part of inhibition of non-skeletal tissue mineralization) [PMID 26624227]

8. activity of Enpp1 [PMID 31666661]
   part of: bone mineralization (part of spinal cord development) [PMID 31666661]; sensory perception of mechanical stimulus [PMID 31666661]; sensory perception of temperature stimulus [PMID 31666661]; hematopoietic stem cell migration to bone marrow [PMID 31666661]; microglial cell migration [PMID 31666661]; gene expression (input Mapk14; input Mapk3; input Mapk1) [PMID 31666661]

9. activity of Alpl [PMID 12082181]
   part of: bone mineralization (occurs in hindlimb) [PMID 12082181]; bone mineralization (occurs in lumbar vertebra) [PMID 12082181]; bone mineralization (occurs in tibia) [PMID 12082181]; bone mineralization (occurs in calvarial osteoblast) [PMID 12082181]; response to vitamin B6 [PMID 12082181]; response to sodium phosphate (part of phosphate ion homeostasis (part of bone mineralization (occurs in osteoblast))) [PMID 12082181]

10. activity of Enpp1 [PMID 12082181]
   part of: bone mineralization (occurs in hindlimb) [PMID 12082181]; bone mineralization (occurs in lumbar vertebra) [PMID 12082181]; bone mineralization (occurs in tibia) [PMID 12082181]; bone mineralization (occurs in calvarial osteoblast) [PMID 12082181]; response to vitamin B6 [PMID 12082181]; response to sodium phosphate (part of phosphate ion homeostasis (part of bone mineralization (occurs in osteoblast))) [PMID 12082181]

11. activity of Enpp1 [PMID 31730234]
   part of: response to dietary excess [PMID 31730234]; adipose tissue development (part of response to dietary excess; occurs in epididymal fat pad) [PMID 31730234]; fatty acid metabolic process (part of response to dietary excess; occurs in serum) [PMID 31730234]; hormone metabolic process (part of response to dietary excess) [PMID 31730234]; long-term synaptic potentiation (part of response to dietary excess; occurs in hippocampus) [PMID 31730234]

12. activity of Enpp1 [PMID 24530784]
   occurs in: vascular associated smooth muscle cell [PMID 24530784]
   part of: vascular associated smooth muscle cell migration (part of artery development (part of response to wounding); part of response to platelet-derived growth factor) [PMID 24530784]; vascular associated smooth muscle cell proliferation (part of artery development (part of response to wounding); part of response to platelet-derived growth factor) [PMID 24530784]; gene expression (part of artery development (part of response to wounding); occurs in artery; input Ddit3) [PMID 24530784]; gene expression (input Runx2) [PMID 24530784]

13. activity of Enpp1 [PMID 28402956]
   part of: calcium ion homeostasis (part of inhibition of non-skeletal tissue mineralization (occurs in aorta); occurs in aorta) [PMID 28402956]; articular cartilage development [PMID 28402956]; response to magnesium ion (part of phosphate ion homeostasis; part of calcium ion homeostasis (part of inhibition of non-skeletal tissue mineralization (occurs in aorta); occurs in aorta); part of magnesium ion homeostasis; part of calcium ion homeostasis (part of inhibition of non-skeletal tissue mineralization (occurs in metanephros); occurs in metanephros); part of calcium ion homeostasis (part of inhibition of non-skeletal tissue mineralization (occurs in skin); occurs in skin)) [PMID 28402956]; calcium ion homeostasis (part of inhibition of non-skeletal tissue mineralization (occurs in metanephros); occurs in metanephros) [PMID 28402956]; calcium ion homeostasis (part of inhibition of non-skeletal tissue mineralization (occurs in skin); occurs in skin) [PMID 28402956]

14. activity of Enpp1 [PMID 27959908]
   part of: morphogenesis of an epithelium (part of sensory perception of sound; occurs in middle ear) [PMID 27959908]; mucus secretion (part of sensory perception of sound; occurs in goblet cell) [PMID 27959908]; ossification (part of sensory perception of sound; occurs in cochlea) [PMID 27959908]; inhibition of non-skeletal tissue mineralization (part of sensory perception of sound; occurs in stapedial artery) [PMID 27959908]; middle ear morphogenesis (part of sensory perception of sound) [PMID 27959908]

15. activity of Enpp1 [PMID 23798568]
   part of: inhibition of non-skeletal tissue mineralization (part of adult walking behavior; occurs in skeletal joint) [PMID 23798568]; response to sodium phosphate (part of inhibition of non-skeletal tissue mineralization (part of adult walking behavior; occurs in skeletal joint); part of determination of adult lifespan) [PMID 23798568]; response to magnesium ion (part of inhibition of non-skeletal tissue mineralization (part of adult walking behavior; occurs in skeletal joint); part of determination of adult lifespan; part of inhibition of non-skeletal tissue mineralization) [PMID 23798568]; calcium ion homeostasis (part of response to sodium phosphate (part of inhibition of non-skeletal tissue mineralization (part of adult walking behavior; occurs in skeletal joint); part of determination of adult lifespan); part of response to magnesium ion (part of inhibition of non-skeletal tissue mineralization (part of adult walking behavior; occurs in skeletal joint); part of determination of adult lifespan; part of inhibition of non-skeletal tissue mineralization)) [PMID 23798568]; phosphate ion homeostasis (occurs in plasma) [PMID 23798568]

16. activity of Enpp1 [PMID 9541520]
   part of: bone remodeling (occurs in parietal bone) [PMID 9541520]; bone remodeling (part of bone remodeling (occurs in lumbar region of vertebral column); occurs in compact bone) [PMID 9541520]; bone remodeling (occurs in humerus) [PMID 9541520]; bone remodeling (part of bone remodeling (occurs in lumbar region of vertebral column); part of bone remodeling (occurs in tibia); occurs in trabecular bone) [PMID 9541520]; bone growth (part of multicellular organism growth) [PMID 9541520]

17. activity of Enpp1 [PMID 21935678]
   occurs in: spinal cord [PMID 21935678]
   part of: ligamentous ossification (occurs in spinal cord) [PMID 21935678]; gene expression (part of oligodendrocyte apoptotic process (part of axon regeneration (part of spinal cord development); part of central nervous system myelination (part of spinal cord development)); occurs in oligodendrocyte; input Ngfr; input Fas; input Tnfrsf1a) [PMID 21935678]; gene expression (part of neuron apoptotic process (part of axon regeneration (part of spinal cord development); part of central nervous system myelination (part of spinal cord development)); occurs in neuron; input Tnfrsf1a; input Fas; input Ngfr) [PMID 21935678]

18. activity of Ddit3 [PMID 24530784]
   occurs in: vascular associated smooth muscle cell [PMID 24530784]
   part of: vascular associated smooth muscle cell migration (part of artery development (part of response to wounding); part of response to platelet-derived growth factor) [PMID 24530784]; vascular associated smooth muscle cell proliferation (part of artery development (part of response to wounding); part of response to platelet-derived growth factor) [PMID 24530784]; gene expression (input Runx2) [PMID 24530784]

19. activity of Enpp1 [PMID 28592560]
   occurs in: vibrissa [PMID 28592560]
   part of: calcium ion homeostasis [PMID 28592560]; gene expression (part of phosphate ion homeostasis (part of ATP metabolic process (occurs in extracellular region)); input Alpl; input Enpp1) [PMID 28592560]
   is causally upstream of step 20 (Abcc6 activity) [PMID 28592560]

20. activity of Abcc6 [PMID 28592560]
   occurs in: vibrissa [PMID 28592560]
   part of: calcium ion homeostasis [PMID 28592560]; gene expression (part of phosphate ion homeostasis (part of ATP metabolic process (occurs in extracellular region)); input Alpl; input Enpp1) [PMID 28592560]

21. activity of Fgf23 [PMID 23523568]
   occurs in: vascular associated smooth muscle cell [PMID 23523568]
   part of: response to sodium phosphate [PMID 23523568]; calcium ion homeostasis (part of response to sodium phosphate) [PMID 23523568]; ERK1 and ERK2 cascade (part of calcium ion homeostasis (part of response to sodium phosphate)) [PMID 23523568]
   calcifying medium for a 21 d period. FGF-23 mRNA expression was signiﬁcantly up-regulated by 7 d (1.63-fold; P < 0.001), with a concomitant increase in protein expression

22. activity of Enpp1 [PMID 23717624]
   part of: calcium ion homeostasis (part of spinal cord development; occurs in spinal cord) [PMID 23717624]; macrophage differentiation [PMID 23717624]; microglia differentiation [PMID 23717624]; gene expression (occurs in spinal cord) [PMID 23717624]

23. activity of Enpp1 [PMID 15920156]
   part of: bone mineralization (occurs in tibia) [PMID 15920156]; bone mineralization (occurs in femur) [PMID 15920156]; bone mineralization (occurs in osteoblast) [PMID 15920156]; osteoblast differentiation (part of bone mineralization (occurs in osteoblast)) [PMID 15920156]

24. activity of Enpp1 [PMID 32980560]
   occurs in: bone [PMID 32980560]
   part of: gene expression (part of Wnt signaling pathway (part of bone development); part of collagen-activated signaling pathway (part of bone development); part of bone development; part of fibroblast growth factor receptor signaling pathway (part of bone development); part of smoothened signaling pathway (part of bone development); part of ligamentous ossification) [PMID 32980560]; diphosphate metabolic process (part of bone development) [PMID 32980560]

25. activity of Enpp1 [PMID 29533727]
   part of: odontogenesis [PMID 29533727]; tooth mineralization [PMID 29533727]; osteoclast differentiation [PMID 29533727]

26. activity of Enpp1 [PMID 29259245]
   part of: plasma cell differentiation (part of inflammatory response to antigenic stimulus; part of defense response to protozoan; occurs in bone marrow) [PMID 29259245]; D-glucose import across plasma membrane (occurs in plasma cell) [PMID 29259245]; glycolytic process (occurs in plasma cell) [PMID 29259245]

27. activity of Slc34a1 [PMID 28704395]
   part of: inorganic diphosphate transport (occurs in urine) [PMID 28704395]; calcium ion homeostasis (part of inorganic diphosphate transport (occurs in urine); part of response to sodium phosphate) [PMID 28704395]; gene expression (part of inorganic diphosphate transport (occurs in urine); input Ank; input Entpd5; input Alpl) [PMID 28704395]

28. activity of Enpp1 [PMID 24732453]
   part of: calcium ion homeostasis (part of response to magnesium ion (part of inhibition of non-skeletal tissue mineralization (occurs in metanephros)); part of response to sodium phosphate (part of inhibition of non-skeletal tissue mineralization (occurs in metanephros)); occurs in medullary tubule) [PMID 24732453]; calcium ion homeostasis (part of response to magnesium ion (part of inhibition of non-skeletal tissue mineralization (occurs in metanephros)); part of response to sodium phosphate (part of inhibition of non-skeletal tissue mineralization (occurs in metanephros)); occurs in renal artery) [PMID 24732453]; calcium ion homeostasis (part of response to magnesium ion (part of inhibition of non-skeletal tissue mineralization (occurs in metanephros)); part of response to sodium phosphate (part of inhibition of non-skeletal tissue mineralization (occurs in metanephros)); occurs in arcuate artery) [PMID 24732453]

29. activity of Abcc6 [PMID 24732453]
   part of: calcium ion homeostasis (part of response to magnesium ion (part of inhibition of non-skeletal tissue mineralization (occurs in metanephros)); part of response to sodium phosphate (part of inhibition of non-skeletal tissue mineralization (occurs in metanephros)); occurs in medullary tubule) [PMID 24732453]; calcium ion homeostasis (part of response to magnesium ion (part of inhibition of non-skeletal tissue mineralization (occurs in metanephros)); part of response to sodium phosphate (part of inhibition of non-skeletal tissue mineralization (occurs in metanephros)); occurs in renal artery) [PMID 24732453]; calcium ion homeostasis (part of response to magnesium ion (part of inhibition of non-skeletal tissue mineralization (occurs in metanephros)); part of response to sodium phosphate (part of inhibition of non-skeletal tissue mineralization (occurs in metanephros)); occurs in arcuate artery) [PMID 24732453]

30. activity of Enpp1 [PMID 21930712]
   part of: osteoblast differentiation [PMID 21930712]
   is causally upstream of, positive effect (+) step 32 (cell morphogenesis) [PMID 21930712]
   positively regulates (+) step 31 (Runx2 chromatin DNA binding) [PMID 21930712]

31. chromatin DNA binding, enabled by Runx2 [PMID 21930712]
   part of: osteoblast differentiation [PMID 21930712]; positive regulation of gene expression (part of osteoblast differentiation; output Ibsp) [PMID 21930712]

32. cell morphogenesis
   part of: osteoblast differentiation [PMID 21930712]

33. activity of Enpp1 [PMID 21490328]
   occurs in: aorta [PMID 21490328]
   part of: phosphate ion homeostasis [PMID 21490328]; calcium ion homeostasis (part of inhibition of non-skeletal tissue mineralization) [PMID 21490328]

34. activity of Alpl [PMID 21490328]
   occurs in: aorta [PMID 21490328]
   part of: phosphate ion homeostasis [PMID 21490328]; calcium ion homeostasis (part of inhibition of non-skeletal tissue mineralization) [PMID 21490328]

35. activity of Enpp1 [PMID 15625282]
   part of: cartilage development (occurs in stromal cell of bone marrow) [PMID 15625282]; gene expression (occurs in cartilage) [PMID 15625282]; inhibition of non-skeletal tissue mineralization (occurs in aortic smooth muscle cell) [PMID 15625282]

36. activity of Ank [PMID 15625282]
   part of: inhibition of non-skeletal tissue mineralization (occurs in aortic smooth muscle cell) [PMID 15625282]; inorganic diphosphate transport [PMID 15625282]; gene expression (occurs in aorta) [PMID 15625282]

37. activity of Cst5 [PMID 16680148]
   part of: growth plate cartilage chondrocyte growth (part of calcium ion homeostasis (part of bone mineralization; part of endochondral ossification; occurs in growth plate cartilage chondrocyte)) [PMID 16680148]; gene expression (part of calcium ion homeostasis (part of bone mineralization; part of endochondral ossification; occurs in growth plate cartilage chondrocyte); input Enpp1) [PMID 16680148]; bone morphogenesis (occurs in trabecular bone) [PMID 16680148]

38. activity of Enpp1 [PMID 32980560]
   occurs in: liver [PMID 32980560]
   part of: gene expression (part of Wnt signaling pathway (part of bone development); part of collagen-activated signaling pathway (part of bone development); part of bone development; part of fibroblast growth factor receptor signaling pathway (part of bone development); part of smoothened signaling pathway (part of bone development); part of ligamentous ossification) [PMID 32980560]

39. activity of Enpp1 [PMID 31059863]
   occurs in: cementoblast [PMID 31059863]
   part of: diphosphate metabolic process (part of gene expression (part of cementum mineralization; occurs in cementum; input Sp7); part of cementum mineralization) [PMID 31059863]

40. activity of Enpp1 [PMID 31059863]
   part of: diphosphate metabolic process (part of gene expression (part of cementum mineralization; occurs in cementum; input Sp7); part of cementum mineralization) [PMID 31059863]; cementum mineralization [PMID 31059863]

41. activity of Ank [PMID 31059863]
   occurs in: cementoblast [PMID 31059863]
   part of: diphosphate metabolic process (part of gene expression (part of cementum mineralization; occurs in cementum; input Sp7); part of cementum mineralization) [PMID 31059863]

42. activity of Sp7 [PMID 31059863]
   occurs in: tooth root [PMID 31059863]
   part of: gene expression (part of cementum mineralization; input Enpp1; input Ank) [PMID 31059863]

43. activity of Sp7 [PMID 31059863]
   occurs in: cementoblast [PMID 31059863]
   part of: regulation of hydrolase activity (part of diphosphate metabolic process (part of gene expression (part of cementum mineralization; occurs in cementum; input Sp7); part of cementum mineralization)) [PMID 31059863]

44. activity of Enpp1 [PMID 25644539]
   occurs in: plasma membrane [PMID 25644539]
   part of: ATP metabolic process (part of response to ATP) [PMID 25644539]
   valve interstitial cells

45. activity of Nt5e [PMID 25644539]
   occurs in: plasma membrane [PMID 25644539]
   part of: ATP metabolic process (part of response to ATP) [PMID 25644539]
   valve interstitial cells

46. activity of Adora1 [PMID 25644539]
   occurs in: plasma membrane [PMID 25644539]
   part of: response to purine-containing compound (part of inhibition of non-skeletal tissue mineralization) [PMID 25644539]

47. activity of Adora2a [PMID 25644539]
   occurs in: plasma membrane [PMID 25644539]
   part of: response to purine-containing compound (part of inhibition of non-skeletal tissue mineralization) [PMID 25644539]

48. activity of Adora2a [PMID 25644539]
   occurs in: interstitial tissue [PMID 25644539]
   part of: response to purine-containing compound (part of inhibition of non-skeletal tissue mineralization) [PMID 25644539]

49. activity of Abcc6 [PMID 28652107]
   part of: inhibition of non-skeletal tissue mineralization (occurs in connective tissue) [PMID 28652107]; phosphate ion homeostasis (occurs in plasma) [PMID 28652107]

50. activity of Enpp1 [PMID 28652107]
   part of: phosphate ion homeostasis (part of inhibition of non-skeletal tissue mineralization (occurs in skeletal joint); occurs in plasma) [PMID 28652107]; bone mineralization [PMID 28652107]

51. activity of Nt5e [PMID 28592560]
   occurs in: vibrissa [PMID 28592560]
   part of: calcium ion homeostasis [PMID 28592560]

52. activity of Enpp1 [PMID 28704395]
   part of: inorganic diphosphate transport (occurs in urine) [PMID 28704395]; calcium ion homeostasis (part of inorganic diphosphate transport (occurs in urine); part of response to sodium phosphate) [PMID 28704395]

53. activity of Enpp1 [PMID 23523568]
   occurs in: aorta [PMID 23523568]
   part of: gene expression (part of response to sodium phosphate; occurs in aorta; input Kl; input Fgf23) [PMID 23523568]

54. activity of Fgfr1 [PMID 23523568]
   occurs in: vascular associated smooth muscle cell [PMID 23523568]
   part of: calcium ion homeostasis (part of response to sodium phosphate) [PMID 23523568]

55. activity of Fgfr3 [PMID 23523568]
   occurs in: vascular associated smooth muscle cell [PMID 23523568]
   part of: calcium ion homeostasis (part of response to sodium phosphate) [PMID 23523568]

56. activity of Runx2 [PMID 22927960]
   occurs in: ligament cell [PMID 22927960]
   part of: cell population proliferation (part of ligamentous ossification; occurs in skeletal ligament) [PMID 22927960]

57. activity of Ank [PMID 21490328]
   occurs in: aorta [PMID 21490328]
   part of: calcium ion homeostasis (part of inhibition of non-skeletal tissue mineralization) [PMID 21490328]

58. activity of Enpp1 [PMID 12817751]
   part of: phosphate ion homeostasis (part of calcium ion homeostasis (part of bone mineralization); occurs in extracellular region) [PMID 12817751]; gene expression (part of response to sodium phosphate (part of phosphate ion homeostasis (part of calcium ion homeostasis; occurs in extracellular region)); occurs in calvarial osteoblast; input Spp1) [PMID 12817751]

59. activity of Ank [PMID 12817751]
   part of: phosphate ion homeostasis (part of calcium ion homeostasis (part of bone mineralization); occurs in extracellular region) [PMID 12817751]; gene expression (part of response to sodium phosphate (part of phosphate ion homeostasis (part of calcium ion homeostasis; occurs in extracellular region)); occurs in calvarial osteoblast; input Spp1) [PMID 12817751]

60. activity of Alpl [PMID 15920156]
   part of: bone mineralization (occurs in tibia) [PMID 15920156]; bone mineralization (occurs in femur) [PMID 15920156]

61. activity of Sp7 [PMID 31059863]
   part of: cementum mineralization [PMID 31059863]

62. activity of Fgfr1 [PMID 31059863]
   part of: diphosphate metabolic process (part of gene expression (part of cementum mineralization; occurs in cementum; input Sp7); part of cementum mineralization) [PMID 31059863]

63. activity of Wls [PMID 31059863]
   part of: cementum mineralization [PMID 31059863]

64. activity of Enpp1 [PMID 28701330]
   part of: calcium ion homeostasis (part of inorganic diphosphate transport (part of phosphate ion homeostasis (occurs in plasma); occurs in plasma)) [PMID 28701330]

65. activity of Abcc6 [PMID 28701330]
   part of: calcium ion homeostasis (part of inorganic diphosphate transport (part of phosphate ion homeostasis (occurs in plasma); occurs in plasma)) [PMID 28701330]

66. activity of Ada [PMID 25644539]
   part of: adenosine metabolic process (part of response to purine-containing compound (part of inhibition of non-skeletal tissue mineralization)) [PMID 25644539]

67. activity of Creb1 [PMID 25644539]
   part of: cAMP/PKA signal transduction (part of response to purine-containing compound (part of inhibition of non-skeletal tissue mineralization)) [PMID 25644539]

68. activity of Atf1 [PMID 25644539]
   part of: cAMP/PKA signal transduction (part of response to purine-containing compound (part of inhibition of non-skeletal tissue mineralization)) [PMID 25644539]

69. phosphoric diester hydrolase activity, enabled by Enpp1 [PMID 27406238]
   is causally upstream of or within, negative effect (-) protein poly-ADP-ribosylation [PMID 27406238]

70. activity of Alpl [PMID 28592560]
   part of: calcium ion homeostasis [PMID 28592560]

71. activity of Enpp1 [PMID 26763447]
   part of: organic phosphonate metabolic process (part of bone mineralization (occurs in femur); part of calcium ion homeostasis (part of inhibition of non-skeletal tissue mineralization (occurs in vibrissa epithelium); part of inhibition of non-skeletal tissue mineralization (occurs in aorta))) [PMID 26763447]

72. phosphatase activity, enabled by Enpp1 [PMID 25260930]
   occurs in: osteoclast [PMID 25260930]

73. activity of Alpl [PMID 23523568]
   part of: response to sodium phosphate [PMID 23523568]

74. activity of Runx2 [PMID 23523568]
   part of: response to sodium phosphate [PMID 23523568]

75. activity of Enpp1 [PMID 22927960]
   part of: calcium ion homeostasis (part of ligamentous ossification; part of articular cartilage development (part of adult walking behavior); part of cell population proliferation (part of ligamentous ossification; occurs in skeletal ligament)) [PMID 22927960]

76. activity of Enpp3 [PMID 21490328]
   part of: phosphate ion homeostasis [PMID 21490328]

77. activity of Enpp1 [PMID 12533192]
   occurs in: plasma membrane [PMID 12533192]

78. activity of Spp1 [PMID 12817751]
   part of: calcium ion homeostasis (part of bone mineralization) [PMID 12817751]

79. activity of Creb1 [PMID 25644539]
   part of: cellular response to forskolin [PMID 25644539]

80. phosphodiesterase I activity, enabled by Enpp1 [PMID 15096095, PMID 24770645]

81. 5'-nucleotidase activity, enabled by Nt5e [PMID 28592560]

82. phosphatase activity, enabled by Enpp1 [PMID 12533192, PMID 12817751, PMID 15096095, PMID 23798568, PMID 28592560]

83. osteoblast differentiation
   is causally upstream of, positive effect (+) bone mineralization [PMID 21930712]
   MC3T3E1(C4) preosteoblastic cells, in which ENPP1 expression was suppressed by ENPP1-specific shRNA, and calvarial cells isolated from Enpp1 knock-out mice show defective osteoblastic differentiation upon stimulation with ascorbate, as indicated by a lack of cellular morphological change, a lack of osteoblast marker gene expression, and an inability to mineralize matrix

84. alkylglycerophosphoethanolamine phosphodiesterase activity, enabled by Enpp2 [PMID 15096095]

85. protein homodimerization activity, enabled by Enpp1 [PMID 12533192]

86. phosphoric diester hydrolase activity, enabled by Enpp1 [PMID 12533192]

Gene products: Abcc6, Ada, Adora1, Adora2a, Alpl, Ank, Atf1, Cpt1a, Creb1, Cst5, Ddit3, Enpp1, Enpp2, Enpp3, Entpd5, Fas, Fgf23, Fgfr1, Fgfr3, Fndc5, Ibsp, Kl, Mapk1, Mapk14, Mapk3, Ngfr, Nt5e, Ppargc1a, Runx2, Slc2a4, Slc34a1, Sost, Sp7, Spp1, Tnfrsf1a, Wls

Model: Enpp1 mouse